3-methylcatechol + AH2 + O2 = 3-methylbenzene-1,2,4-triol + A + H2O
Rhea reaction RHEA:84151

Left side:
- 3-methylcatechol: CHEBI:18404; formula C7H8O2, charge 0; SMILES Cc1cccc(O)c1O
- AH2 [hydrogen donor]: CHEBI:17499; formula H2R, charge 0; SMILES [H]*[H]
- O2 [dioxygen]: CHEBI:15379; formula O2, charge 0; SMILES O=O
Right side:
- 3-methylbenzene-1,2,4-triol [Versicolin]: CHEBI:204745; formula C7H8O3, charge 0; SMILES Cc1c(O)ccc(O)c1O
- A [hydrogen acceptor]: CHEBI:13193; formula R, charge 0; SMILES *
- H2O [water]: CHEBI:15377; formula H2O, charge 0; SMILES O
Reaction SMILES (left to right): CC1=C(O)C(O)=CC=C1.[H]*[H].O=O>>CC1=C(O)C=CC(O)=C1O.*.[H]O[H]
Status: approved, chemically balanced.

Enzymes curated in Swiss-Prot (1 proteins, 1 organisms):
- Aspergillus terreus (strain NIH 2624 / FGSC A1156): atE, Cytochrome P450 monooxygenase atE (Q0CJ57; physiological direction left-to-right; experimental; PMID:29391515)

Literature: PMID:29391515
